LDHB
Organism: Homo sapiens

Complexes listed under this subunit:
1. L-lactate dehydrogenase B complex: LDHB x2 [ComplexPortal, PDB; PMID 24816116, 15117937, 33505966, 14755292, 31146503; PDB:1i0z, PDB:8s88, PDB:1t2f, PDB:7dbk, PDB:8qde, PDB:7dbj]